Organism: Homo sapiens
Source: UniProt keyword, keyword

Members (12):
BCKDHA, DHTKD1, HACL1, ILVBL, OGDH, OGDHL, PDHA1, PDHA2, PDHB, TKT, TKTL1, TKTL2

Category: Thiamine pyrophosphate